Reaction: Reduced glutathione + 1-Fluoro-2,4-dinitrobenzene <-> S-(2,4-Dinitrophenyl)glutathione + HF (SABIO-RK)
MetaNetX Reaction: MNXR132826

Anopheles dirus: glutathione transferase (EC 2.5.1.18), Q9GNE9. Source: Catalytic and structural contributions for glutathione-binding residues in a Delta class glutathione S-transferase (PMID 15182230).
  1-Fluoro-2,4-dinitrobenzene + Reduced glutathione => S-(2,4-Dinitrophenyl)glutathione + HF
  1-Fluoro-2,4-dinitrobenzene + Reduced glutathione => HF + S-(2,4-Dinitrophenyl)glutathione; recombinant; pH 6.5, 25 °C; kcat 85.1 s^-1
  Reduced glutathione + 1-Fluoro-2,4-dinitrobenzene => HF + S-(2,4-Dinitrophenyl)glutathione
  1-Fluoro-2,4-dinitrobenzene + Reduced glutathione => HF + S-(2,4-Dinitrophenyl)glutathione
Homo sapiens: glutathione transferase (EC 2.5.1.18), HPGDS (O60760). Source: Mammalian class Sigma glutathione S-transferases: catalytic properties and tissue-specific expression of human and rat GSH-dependent prostaglandin D2 synthases (PMID 11672424).
  Reduced glutathione + 1-Fluoro-2,4-dinitrobenzene => HF + S-(2,4-Dinitrophenyl)glutathione; tissue placenta
Rattus norvegicus: glutathione transferase (EC 2.5.1.18), Hpgds (O35543). Source: Mammalian class Sigma glutathione S-transferases: catalytic properties and tissue-specific expression of human and rat GSH-dependent prostaglandin D2 synthases (PMID 11672424).
  1-Fluoro-2,4-dinitrobenzene + Reduced glutathione => S-(2,4-Dinitrophenyl)glutathione + HF; tissue spleen; specific enz. activity 0.000805 ± 7.167e-05 mol s^-1 g^-1